Relations between molecules in a Homo sapiens pathway from HumanCyc.
The pairs below are inferred automatically from reactions and complexes. Any citations are for those, not for the pair itself.

Each of NMRK1, NMRK2 catalyses a step that precedes the step catalysed by NMNAT1 [PMID 11027696, 15137942]; NMNAT2 [PMID 8809081, 10613898, 12359228, 14516279, 15137942, 16118205 and 4 more]; NMNAT3 [PMID 15137942, 17402747].
NMN(-) is consumed under control of NMNAT1 [PMID 11027696, 11248244, 12574164]; NMNAT2 [PMID 12359228, 14516279, 16118205, 17402747]; NMNAT3 [PMID 12574164, 17402747].
N-ribosylnicotinamide is consumed under control of NMRK1, NMRK2 [PMID 8809081, 10613898, 15137942, 17914902, 19531469, 21504897].
NMN(-) is used to produce diphosphoric acid; NAD(1-) [PMID 11027696, 11248244, 12574164].
N-ribosylnicotinamide is used to produce NMN(-) [PMID 8809081, 10613898, 15137942, 17914902, 19531469, 21504897].
NMNAT1 controls production of diphosphoric acid [PMID 11027696]; NAD(1-) [PMID 11027696, 11248244, 12574164].
NMNAT2 controls production of NAD(1-), diphosphoric acid [PMID 12359228].
NMNAT3 controls production of diphosphoric acid [PMID 17402747]; NAD(1-) [PMID 12574164, 17402747].
Each of NMRK1, NMRK2 controls production of NMN(-) [PMID 8809081, 10613898, 15137942, 17914902, 19531469, 21504897].

Genes (5): NMNAT1, NMNAT2, NMNAT3, NMRK1, NMRK2
Small molecules (4): N-ribosylnicotinamide; NAD(1-); NMN(-); diphosphoric acid

Pathway: NAD salvage pathway IV (from nicotinamide riboside)